Pathway figure: AMPK: an energy-sensing pathway with multiple inputs and outputs
Paper: AMPK: an energy-sensing pathway with multiple inputs and outputs. D. Grahame Hardie, et al. Trends Cell Biol. ;26(3):190-201. PMC5881568, Figure 1
Possible Homo sapiens genes, matched automatically to the figure's text: PRKAB1, PRKAB2, PRKAG3, STK11, PRKAA2, CAMKK2, PRKAG2, PRKAA1, MFAP1, PRKAG1, WDTC1

Caption: AMP binding activates AMPK by three effects, i.e. promotion of Thr172 phosphorylation by LKB1 (effect #1), inhibition of Thr172 dephosphorylation by protein phosphatases (PP) (effect #2), and allosteric activation (effect #3). All three effects are opposed by binding of ATP, while binding of ADP mimics effect #2 and #1, but not #3. CaMKKβ phosphorylates the same site as LKB1 (Thr172) in response to increases in cellular Ca2+.
